Reaction: 2-Aminoethylphosphonate <=> (2-Amino-1-hydroxyethyl)phosphonate
KEGG reaction R04249

## Equation
2-Aminoethylphosphonate <=> (2-Amino-1-hydroxyethyl)phosphonate

## Compounds
* 2-Aminoethylphosphonate (C03557, C2H8NO3P)
* (2-Amino-1-hydroxyethyl)phosphonate (C05678, C2H8NO4P)

## Substrate-product pairs
* 2-Aminoethylphosphonate / (2-Amino-1-hydroxyethyl)phosphonate (RC01107)

## Enzymes
* (EC 1.1.99.-)

## Comment
* monooxygenase
